MNXR186117: reaction in the MetaNetX namespace

Reaction: 2 hydrogen sulfide (MNXM1366460) + sulfite (MNXM726339) = 3 elemental sulfur (MNXM2820) + 3 H2O (WATER)
Not balanced or not checked.

The same reaction in each source database:
- ModelSEED rxn45115: 3 H2O + 3 Elemental-Sulfur = 2 H+ + Sulfite + 2 H2S
